# Sibofimloc (USAN/INN)
KEGG drug D11825

[Properties]
Formula: C35H39NO11
Exact mass: 649.2523
Mol weight: 649.68

[Efficacy]
Anti-inflammatory

[Targets]
fimH

[Comment]
Treatment of Crohn's disease

[Cross-references]
CAS: 1616113-45-1
PubChem: 405226690
